Butanoate metabolism in Escherichia coli
Subsystem of Kim2021 - Development of a Genome-Scale Metabolic Model and Phenome Analysis of the Probiotic Escherichia coli Strain Nissle 1917 (BioModels BIOMD0000001062), a genome-scale metabolic model of Escherichia coli. It holds 14 reactions and 22 genes.
The model assigns no subsystems; reactions are grouped by the KEGG pathway of their KEGG reaction, so a group may be only a fragment of its pathway.

1. Acyl-CoA dehydrogenase (butanoyl-CoA) (ACOAD1f), EC 1.3.99.3, 1.3.8.1, 1.3.99.-, 1.3.3.6, 1.3.8.7
   Butanoyl-CoA + FAD → Crotonoyl-CoA + FADH2  (cytosol)
   Genes: fadE

2. 3-hydroxyacyl-CoA dehydratase (3-hydroxybutanoyl-CoA) (ECOAH1), EC 4.2.1.150, 4.2.1.17, 4.2.1.55
   (S)-3-Hydroxybutanoyl-CoA ⇌ Crotonoyl-CoA + H2O  (cytosol)
   Genes: fadJ or fadB

3. Malate decarboxylating oxidoreductase (decarboxylating) (MALDDH), EC 1.1.1.83
   D-Malate + NAD+ → CO2 + NADH + Pyruvate  (cytosol)
   Genes: C_RS10440

4. Acetolactate synthase (ACLS), EC 2.2.1.6
   H+ + 2 Pyruvate → (S)-2-Acetolactate + CO2  (cytosol)
   Genes: (ilvI and ilvH) or (ilvN and ilvB)

5. Pyruvate formate lyase (PFL), EC 2.3.1.54
   CoA + Pyruvate → Acetyl-CoA + Formate  (cytosol)
   Genes: (pflA and tdcE) or (pflD and pflC)

6. Acetyl-CoA C-acetyltransferase (ACACT1r), EC 2.3.1.9
   2 Acetyl-CoA ⇌ Acetoacetyl-CoA + CoA  (cytosol)
   Genes: atoB or fadI or fadA

7. 3-hydroxyacyl-CoA dehydrogenase (acetoacetyl-CoA) (HACD1), EC 1.1.1.35
   Acetoacetyl-CoA + H+ + NADH ⇌ (S)-3-Hydroxybutanoyl-CoA + NAD+  (cytosol)
   Genes: fadB or fadJ

8. 3-hydroxyacyl-CoA dehydrogenase (acetoacetyl-CoA) (HACD1i), EC 1.1.1.35
   (S)-3-Hydroxybutanoyl-CoA + NAD+ → Acetoacetyl-CoA + H+ + NADH  (cytosol)
   Genes: fadB or fadJ

9. 3-HYDROXYBUTYRATE-DEHYDROGENASE-RXN (BDH), EC 1.1.1.30
   (R)-3-Hydroxybutanoate + NAD+ ⇌ Acetoacetate + H+ + NADH  (cytosol)
   Genes: ECOLIN_RS13925

10. 4-aminobutyrate transaminase (ABTA), EC 2.6.1.19
   4-Aminobutanoate + 2-Oxoglutarate → Succinic semialdehyde + L-Glutamate  (cytosol)
   Genes: gabT

11. Glutamate Decarboxylase (GLUDC), EC 4.1.1.15
   L-Glutamate + H+ → 4-Aminobutanoate + CO2  (cytosol)
   Genes: gadA or gadB

12. Succinate-semialdehyde dehydrogenase (NAD) (SSALx), EC 1.2.1.16, 1.2.1.24
   H2O + NAD+ + Succinic semialdehyde → 2 H+ + NADH + Succinate  (cytosol)
   Genes: sad

13. Succinate-semialdehyde dehydrogenase (NADP) (SSALy), EC 1.2.1.79, 1.2.1.16
   H2O + NADP+ + Succinic semialdehyde → 2 H+ + NADPH + Succinate  (cytosol)
   Genes: sad or gabD

14. Gamma-hydroxybutyrate dehydrogenase (NADH) (GHBDHx), EC 1.1.1.61
   H+ + NADH + Succinic semialdehyde ⇌ Gamma-hydroxybutyrate + NAD+  (cytosol)
   Genes: yihU